Organism: Buchnera aphidicola subsp. Uroleucon ambrosiae

Sub-pathway: L-valine from pyruvate
Step 2 of 4: Ketol-acid reductoisomerase (NADP(+)), gene ilvC, UniProt Q9AQA0, EC 1.1.1.86
  (2R)-2,3-dihydroxy-3-methylbutanoate + NADP(+) = (2S)-2-acetolactate + NADPH + H(+) [RHEA:22068]
  (2R,3R)-2,3-dihydroxy-3-methylpentanoate + NADP(+) = (S)-2-ethyl-2-hydroxy-3-oxobutanoate + NADPH + H(+) [RHEA:13493]
  Cofactors: Mg(2+)
  Evidence for the pathway: by similarity

Pathway: L-valine biosynthesis (amino-acid biosynthesis) in Buchnera aphidicola subsp. Uroleucon ambrosiae.
